MNXR199145: alpha-linolenoyl-[glycerolipid],ferrocytochrome b5:oxygen oxidoreductase (6,7-cis-dehydrogenating)

Reaction: Stearidonoyl-[glycerolipid] + 2 Ferricytochrome b5 + 2 H2O = (9Z,12Z,15Z)-octadecatrienoyl-containing glycerolipid + 2 Ferrocytochrome b5 + O2
Not balanced or not checked.
Compounds:
- Stearidonoyl-[glycerolipid] (MNXM1562541; keggC:C22564), C18H27O*, charge 0, SMILES [*]C(=O)CCCC/C=C\C/C=C\C/C=C\C/C=C\CC
- Ferricytochrome b5 (MNXM726598; keggC:C00996)
- H2O (WATER; mnx:WATER), H2O, charge 0, SMILES [H]O[H]
- (9Z,12Z,15Z)-octadecatrienoyl-containing glycerolipid (MNXM15936; chebi:90078), C18H29O*, charge 0, SMILES [*]C(=O)CCCCCCC/C=C\C/C=C\C/C=C\CC
- Ferrocytochrome b5 (MNXM726616; keggC:C00999)
- O2 (MNXM735438; chebi:15379), O2, charge 0, SMILES O=O
EC numbers: 1.14.19.47 (acyl-lipid (9-3)-desaturase)

The same reaction in each source database:
- KEGG R13058 (alpha-linolenoyl-[glycerolipid],ferrocytochrome b5:oxygen oxidoreductase (6,7-cis-dehydrogenating)): alpha-Linolenoyl-[glycerolipid] + 2 Ferrocytochrome b5 + Oxygen + 2 H+ <=> Stearidonoyl-[glycerolipid] + 2 Ferricytochrome b5 + 2 H2O
